# MetJ regulon

Organism: Yersinia pestis KIM
Source: RegPrecise 3
Regulator type: Transcription factor
Regulation mode: repressor
Size: 12 genes in 9 operons
Method: comparative genomics reconstruction; positions are relative to the first gene's start codon

Regulated operons:
Operon metE
  Site: AGATGTGT-(0)-AAACATCT at -26 (score 6.4)
  metE (y0442): 5-methyltetrahydropteroyltriglutamate--homocysteine methyltransferase (EC 2.1.1.14)
Operon metN-metI-metQ
  Site: AGCCGTCT-(0)-AGACGCCT at -95 (score 6.3)
  metN (y3104): Methionine ABC transporter ATP-binding protein
  metI (y3105): Methionine ABC transporter permease protein
  metQ (y3106): Methionine ABC transporter substrate-binding protein
Operon metR
  Site: AGATGTTT-(0)-ACACATCT at -80 (score 6)
  metR (y0441): Homocysteine-responsive transcriptional regulator of methionine metabolism, LysR family
Operon metF
  Site: AGACGTCT-(0)-AAACGTAT at -77 (score 7.3)
  metF (y0304): 5,10-methylenetetrahydrofolate reductase (EC 1.5.1.20)
Operon metL
  Site: AGATGTCC-(0)-AGATGTAT at -1245 (score 6.8)
  metL (y0303): Aspartokinase (EC 2.7.2.4) / Homoserine dehydrogenase (EC 1.1.1.3)
Operon mtnZ-COG5276
  Site: GGACGTCT-(0)-AGAAGCAA at -124 (score 5)
  mtnZ (y2651): Predicted methylthioribose ABC transporter, substrate-binding protein
  COG5276 (y2652): Hypothetical protein, COG5276 family
Operon btuB
  Site: GGAAGTCT-(0)-AGACATCT at -357 (score 6.6)
  btuB (y0325): TonB-dependent outer membrane transporter for vitamin B12
Operon metK
  Site: AGACGTCC-(0)-AGATGTTA at -288 (score 5.9)
  metK (y3314): S-adenosylmethionine synthetase (EC 2.5.1.6)
Operon metA
  Site: AGAAGTCT-(0)-AAACGTAT at -41 (score 6.9)
  metA (y0013): Homoserine O-succinyltransferase (EC 2.3.1.46)

Biological process: Methionine metabolism; Methionine biosynthesis
Effector: S-adenosylmethionine
Regulator family: MetJ
Regulator locus tag: y0301
Regulog: MetJ - Enterobacteriales
